CYSLTR1, cysteinyl leukotriene receptor 1 (Homo sapiens)
========================================================

Lipid-related gene in the LIPID MAPS Proteome Database (LMP001752). Gene ID 10800. UniProt Q38Q88.

Synonyms: CYSLT1; CYSLT1R; CYSLTR; HMTMF81
Map Location: Xq13.2-q21.1
Summary: This gene encodes a member of the G-protein coupled receptor 1 family. The encoded protein is a receptor for cysteinyl leukotrienes, and is involved in mediating bronchoconstriction via activation of a phosphatidylinositol-calcium second messenger system. Activation of the encoded receptor results in contraction and proliferation of bronchial smooth muscle cells, eosinophil migration, and damage to the mucus layer in the lung. Upregulation of this gene is associated with asthma and dysregulation may also be implicated in cancer. Alternative splicing results in multiple transcript variants. [provided by RefSeq, Aug 2013]
GO function: leukotriene receptor activity (IEA)
GO process: calcium ion transport (IEA); chemotaxis (IEA); inflammatory response (IEA); positive regulation of angiogenesis (IEA); positive regulation of vasoconstriction (IEA)
GO component: integral component of plasma membrane (IEA)
Domains: Cysteinyl leukotriene receptor; Cysteinyl leukotriene receptor 1; G protein-coupled receptor, rhodopsin-like; GPCR, rhodopsin-like, 7TM